Kinetic measurements of one enzymatic reaction
Clostridium purinolyticum: enzyme. Source: Cofactor determination and spectroscopic characterization of the selenium-dependent purine hydroxylase from Clostridium purinolyticum (PMID 14503889).
  - forward direction; pH 7.75, 25 °C; Km(Purine) 2.13e-05 M, kcat/Km(Purine) 6.2e+06 M^-1 s^-1, concentration(Purine) 0.001 M, kcat 133 s^-1, concentration(NADP+) 0.001 M
  - forward direction; inhibited by Adenine; rate law Noncompetitive inhibition; pH 7.75, 25 °C; concentration(Purine) 0.001 M, Ki(Adenine) 0.0009 M, concentration(NADP+) 0.001 M

Reaction: NADP+ + Purine <-> H+ + NADPH + Xanthine (SABIO-RK)